alpha-hydroxyalprazolam
Rattus norvegicus, Comparative Toxicogenomics Database, MeSH C032318

Interactions in context:
- CYP3A23-3A1 protein affects the chemical synthesis of alpha-hydroxyalprazolam (PMID 12196913)
